Pathway: UMP biosynthesis via salvage pathway
Organism: Mycoplasmoides pneumoniae (strain ATCC 29342 / M129 / Subtype 1) (Mycoplasma pneumoniae)

Class: Pyrimidine metabolism

Sub-pathway: UMP from uracil
Step 1 of 1: Uracil phosphoribosyltransferase, gene upp (MPN_033), UniProt P75081, EC 2.4.2.9
  UMP + diphosphate = 5-phospho-alpha-D-ribose 1-diphosphate + uracil [RHEA:13017]
  Cofactors: Mg(2+)
  Regulation: Allosterically activated by GTP.
  Evidence for the pathway: by sequence model

Sub-pathway: UMP from uridine
Step 1 of 1: Uridine kinase, gene udk (MPN_561), UniProt P75217, EC 2.7.1.48
  uridine + ATP = UMP + ADP + H(+) [RHEA:16825]
  cytidine + ATP = CMP + ADP + H(+) [RHEA:24674]
  Location: Cytoplasm
